Kif18a (MGI:MGI:2446977)
GO-CAM causal activity model. Organism: Mus musculus.

Annotated activities:
- Kif18a acts causally upstream of or within regulation of microtubule cytoskeleton organization (occurs in spermatogonium) [PMID 20981276]
- Kif18a acts causally upstream of or within seminiferous tubule development [PMID 20981276]
- Kif18a acts causally upstream of or within mitotic metaphase chromosome alignment (occurs in spermatogonium) [PMID 20981276]
- Kif18a acts causally upstream of or within male meiotic nuclear division [PMID 20981276]
Other statements:
- Kif18a (located in kinetochore (part of spermatogonium)) [PMID 20981276]
- Kif18a (located in mitotic spindle midzone (part of spermatogonium)) [PMID 20981276]